HRC
Type: protein
Organism: Homo sapiens
Identifier: P23327
Protein name: Sarcoplasmic reticulum histidine-rich calcium-binding protein

Curated causal relations that act on it:
FAM20C (Extracellular serine/threonine protein kinase FAM20C) up-regulates the activity of HRC by phosphorylation at Ser96 (EKEDEDVsKEYGHLL).
  Evidence (PMID 28784772; Rattus norvegicus, H9c2 cell): Here, we demonstrate that family with sequence similarity 20C (Fam20C), a recently characterized protein kinase in the secretory pathway, phosphorylates HRC on Ser96. HRC Ser96 phosphorylation was confirmed in cells and human hearts.The pSer96-HRC binds tighter to triadin than S96A-HRC, which cannot be phosphorylated. Conversely, S96A-HRC or unphosphorylated Ser96-HRC binds tighter to SERCA2a. This suggests that Ser96-HRC phosphorylation (P) regulates HRC's interactions with the major SR Ca-cycling proteins.